Ligand: CGP7930
Type: synthetic organic

Targets:
- GABAB2 [Gabbr2] (allosteric modulator, positive; pEC50 6.7; rat; PMID 15126507, 11641424)
- GABAB receptor [GABBR1|GABBR2|KCTD8|KCTD12|KCTD16] (allosteric modulator, positive; human; PMID 11641424)
- mGlu5 receptor [Grm5] (allosteric modulator, positive; pKB 4.8; rat; PMID 29514854)